# COP9 signalosome complex subunit 5
KEGG ortholog K09613
Symbol: COPS5, CSN5
EC: 3.4.-.-

Functional classification:
* KEGG Orthology (KO) > Brite Hierarchies > Protein families: metabolism > Peptidases and inhibitors
* KEGG Orthology (KO) > Brite Hierarchies > Protein families: genetic information processing > Ubiquitin system
* Peptidases and inhibitors > Metallo peptidases > Family M67
* Ubiquitin system > Deubiquitinating enzyme (DUB) > UBL-specific proteases (ULPs) > COP9 signalosome (CSN) complex

Genes in model organisms:
* Homo sapiens (human): COPS5
* Mus musculus (house mouse): Cops5
* Drosophila melanogaster (fruit fly): CSN5
* Caenorhabditis elegans (nematode): csn-5
* Saccharomyces cerevisiae (budding yeast): RRI1
* Arabidopsis thaliana (thale cress): CSN5A, CSN5B
* Rattus norvegicus (rat): Cops5
* Danio rerio (zebrafish): cops5
* Schizosaccharomyces pombe (fission yeast): csn5
* Oryza sativa japonica (Japanese rice): 4337249

Cross-references:
* COG: COG1310

References:
* Kwok SF et al. Arabidopsis homologs of a c-Jun coactivator are present both in monomeric form and in the COP9 complex, and their abundance is differentially affected by the pleiotropic cop/det/fus mutations. Plant Cell 10:1779-90 (1998) PMID:9811788
* Groisman R et al. The ubiquitin ligase activity in the DDB2 and CSA complexes is differentially regulated by the COP9 signalosome in response to DNA damage. Cell 113:357-67 (2003) doi:10.1016/S0092-8674(03)00316-7
* Cope GA et al. Role of predicted metalloprotease motif of Jab1/Csn5 in cleavage of Nedd8 from Cul1. Science 298:608-11 (2002) doi:10.1126/science.1075901
